Relations of Homo sapiens FSD2 in Comparative Toxicogenomics Database, through Pathway Commons

FSD2 is affected by S-(1,2-dichlorovinyl)-L-cysteine [PMID 35811015]; aristolochic acid A [PMID 33212167]; benzo[a]pyrene [PMID 27901495]; benzo[e]pyrene [PMID 30157460]; doxorubicin [PMID 29803840]; lipopolysaccharide [PMID 35811015]; methapyrilene [PMID 30157460]; sodium arsenite [PMID 34032870, 36209798, 37682722]; triclosan [PMID 30510588].